RHEA:39527: (2E,17Z,20Z,23Z,26Z,29Z)-dotriacontahexaenoyl-CoA + NADPH + H(+) = (17Z,20Z,23Z,26Z,29Z)-dotriacontapentaenoyl-CoA + NADP(+)

Left side:
- (2E,17Z,20Z,23Z,26Z,29Z)-dotriacontahexaenoyl-CoA [(2E,17Z,20Z,23Z,26Z,29Z)-dotriacontahexaenoyl-CoA(4−)]: CHEBI:76474; formula C53H82N7O17P3S, charge -4; SMILES CC/C=C\C/C=C\C/C=C\C/C=C\C/C=C\CCCCCCCCCCCCC/C=C/C(=O)SCCNC(=O)CCNC(=O)[C@H](O)C(C)(C)COP(=O)([O-])OP(=O)([O-])OC[C@H]1O[C@@H](n2cnc3c(N)ncnc32)[C@H](O)[C@@H]1OP(=O)([O-])[O-]
- NADPH [NADPH(4−)]: CHEBI:57783; formula C21H26N7O17P3, charge -4; SMILES NC(=O)C1=CN([C@@H]2O[C@H](COP(=O)([O-])OP(=O)([O-])OC[C@H]3O[C@@H](n4cnc5c(N)ncnc54)[C@H](OP(=O)([O-])[O-])[C@@H]3O)[C@@H](O)[C@H]2O)C=CC1
- H(+) [hydron]: CHEBI:15378; formula H, charge 1; SMILES [H+]
Right side:
- (17Z,20Z,23Z,26Z,29Z)-dotriacontapentaenoyl-CoA [(17Z,20Z,23Z,26Z,29Z)-dotriacontapentaenoyl-CoA(4−)]: CHEBI:74259; formula C53H84N7O17P3S, charge -4; SMILES CC/C=C\C/C=C\C/C=C\C/C=C\C/C=C\CCCCCCCCCCCCCCCC(=O)SCCNC(=O)CCNC(=O)[C@H](O)C(C)(C)COP(=O)([O-])OP(=O)([O-])OC[C@H]1O[C@@H](n2cnc3c(N)ncnc32)[C@H](O)[C@@H]1OP(=O)([O-])[O-]
- NADP(+) [NADP(3−)]: CHEBI:58349; formula C21H25N7O17P3, charge -3; SMILES NC(=O)c1ccc[n+]([C@@H]2O[C@H](COP(=O)([O-])OP(=O)([O-])OC[C@H]3O[C@@H](n4cnc5c(N)ncnc54)[C@H](OP(=O)([O-])[O-])[C@@H]3O)[C@@H](O)[C@H]2O)c1
Reaction SMILES (left to right): CC/C=C\C/C=C\C/C=C\C/C=C\C/C=C\CCCCCCCCCCCCC/C=C/C(=O)SCCNC(=O)CCNC(=O)[C@H](O)C(C)(C)COP(=O)([O-])OP(=O)([O-])OC[C@H]1O[C@@H](N2C=NC3=C2N=CN=C3N)[C@H](O)[C@@H]1OP(=O)([O-])[O-].NC(=O)C1=CN([C@@H]2O[C@H](COP(=O)([O-])OP(=O)([O-])OC[C@H]3O[C@@H](N4C=NC5=C4N=CN=C5N)[C@H](OP(=O)([O-])[O-])[C@@H]3O)[C@@H](O)[C@H]2O)C=CC1.[H+]>>CC/C=C\C/C=C\C/C=C\C/C=C\C/C=C\CCCCCCCCCCCCCCCC(=O)SCCNC(=O)CCNC(=O)[C@H](O)C(C)(C)COP(=O)([O-])OP(=O)([O-])OC[C@H]1O[C@@H](N2C=NC3=C2N=CN=C3N)[C@H](O)[C@@H]1OP(=O)([O-])[O-].NC(=O)C1=CC=C[N+]([C@@H]2O[C@H](COP(=O)([O-])OP(=O)([O-])OC[C@H]3O[C@@H](N4C=NC5=C4N=CN=C5N)[C@H](OP(=O)([O-])[O-])[C@@H]3O)[C@@H](O)[C@H]2O)=C1
Status: approved, chemically balanced.
Gene Ontology function: GO:0019166 trans-2-enoyl-CoA reductase (NADPH) activity
Specific form of: a very-long-chain 2,3-saturated fatty acyl-CoA + NADP(+) = a very-long-chain (2E)-enoyl-CoA + NADPH + H(+) (RHEA:14473)

Literature: PMID:12482854
